HERC2
Type: protein
Organism: Homo sapiens
Identifier: O95714
Protein name: E3 ubiquitin-protein ligase HERC2

Curated causal relations that act on it:
1. Ub:E2 (complex: E2 conjugating enzyme, Ubiquitin) up-regulates the activity of HERC2 by ubiquitination.
  Evidence (PMID 34199813; Homo sapiens): The ubiquitination process is mediated sequentially by three classes of enzymes consisting of a Ub-activating enzyme E1, a Ub-conjugating enzyme E2, and a Ub ligase E3. Ub is first activated by E1 in an adenosine 5′-triphosphate (ATP)-dependent manner t